Koduru2022 - Lactobacillus casei subsp. casei ATCC 393 (BioModels MODEL2210190001): Glycerophospholipid metabolism
Organism: Lacticaseibacillus casei
15 reactions and 15 genes.

1. Total polysaccharide synthesis L. casei
   0.81814 dTDP-6-deoxy-L-mannose + H2O + 0.06277 UDPglucose + 0.11909 UDPgalactose <=> CRB_LCA + 0.81814 dTDP + 2 H+ + 0.18186 UDP  (cytoplasm)
   Genes: (COBRAProtein2 [LBCZ_RS09465] and COBRAProtein3 [LBCZ_RS09470]) or (COBRAProtein5 [LBCZ_RS09480] and COBRAProtein4 [LBCZ_RS09475] and COBRAProtein1 [LBCZ_RS09410])

2. CDP-acylglycerol synthetase, EC 2.7.7.41
   0.01 agly3p_LCA + CTP + H+ <=> 0.01 cdpmag_LCA + Diphosphate  (cytoplasm)
   Genes: COBRAProtein8 [LBCZ_RS07490]

3. CDP-Diacylglycerol synthetase (LPL specific), EC 2.7.7.41
   CTP + H+ + 0.01 pa_LCA <=> 0.01 cdpdag_LCA + Diphosphate  (cytoplasm)
   Genes: COBRAProtein8 [LBCZ_RS07490]

4. Phosphatidylglycerol phosphate phosphatase (LPL specific), EC 3.1.3.27
   H2O + 0.01 pgp_LCA => 0.01 pg_LCA + Phosphate  (cytoplasm)
   Genes: COBRAProtein24 [LBCZ_RS03070]

5. Cardiolipin Synthase (LPL specific), EC 2.7.8.41
   0.02 pg_LCA <=> 0.01 clpn_LCA + Glycerol  (cytoplasm)
   Genes: COBRAProtein9 [LBCZ_RS06820]

6. glycerol kinase, EC 2.7.1.30
   ATP + Glycerol => ADP + sn-Glycerol 3-phosphate + H+  (cytoplasm)
   Genes: COBRAProtein317 [LBCZ_RS13915] or COBRAProtein316 [LBCZ_RS02300]

7. glycerol 3 phosphate dehydrogenase FAD, EC 1.1.99.5
   FAD + sn-Glycerol 3-phosphate <=> Dihydroxyacetone phosphate + FADH2  (cytoplasm)
   Genes: COBRAProtein248 [LBCZ_RS02295]

8. glycerol-3-phosphate dehydrogenase (NAD), EC 1.1.1.94
   sn-Glycerol 3-phosphate + NAD+ <=> Dihydroxyacetone phosphate + H+ + NADH  (cytoplasm)
   Genes: COBRAProtein249 [LBCZ_RS04350]

9. glycerol 3 phosphate dehydrogenase NADP, EC 1.1.1.94
   sn-Glycerol 3-phosphate + NADP+ <=> Dihydroxyacetone phosphate + H+ + NADPH  (cytoplasm)
   Genes: COBRAProtein249 [LBCZ_RS04350]

10. glycerol 3 phosphate dehydrogenase menaquinone 7, EC 1.1.99.5
   sn-Glycerol 3-phosphate + Menaquinone 7 => Dihydroxyacetone phosphate + Menaquinol 7  (cytoplasm)
   Genes: COBRAProtein248 [LBCZ_RS02295]

11. glycerol 3-phosphate oxidase, EC 1.1.3.21
   sn-Glycerol 3-phosphate + O2 => Dihydroxyacetone phosphate + Hydrogen peroxide  (cytoplasm)
   Genes: COBRAProtein248 [LBCZ_RS02295]

12. glycerol NAD 2 oxidoreductase, EC 1.1.1.6
   Glycerol + NAD+ <=> Dihydroxyacetone + H+ + NADH  (cytoplasm)
   Genes: COBRAProtein593 [LBCZ_RS14045]

13. Glycerophosphodiester phosphodiesterase (sn-Glycero-3-phosphocholine), EC 3.1.4.46
   sn-Glycero-3-phosphocholine + H2O => Choline + sn-Glycerol 3-phosphate + H+  (cytoplasm)
   Genes: COBRAProtein328 [LBCZ_RS08335]

14. UDP glucosyltransferase
   0.01 12dgr_LCA + UDPglucose => H+ + 0.01 m12dg_LCA + UDP  (cytoplasm)
   Genes: COBRAProtein553 [LBCZ_RS05915]

15. UDP glucosyltransferase
   0.01 m12dg_LCA + UDPglucose => 0.01 d12dg_LCA + H+ + UDP  (cytoplasm)
   Genes: COBRAProtein553 [LBCZ_RS05915]